Tcfl5 (MGI:MGI:2672878)
GO-CAM causal activity model. Organism: Mus musculus.

Annotated activities:
- Tcfl5 has DNA binding [PMID 15585666]
Other statements:
- Tcfl5 (located in male germ cell nucleus (part of primary spermatocyte; part of testis)) [PMID 15585666]
- Tcfl5 (located in male germ cell nucleus (part of testis; part of secondary spermatocyte)) [PMID 15585666]